# Phenylalanine--tRNA ligase alpha subunit (gene FARSA, UniProt Q9Y285, HMDBP00274, locus 19p13.2); also called CML33, PheRS, Phenylalanine--tRNA ligase alpha chain, Phenylalanyl-tRNA synthetase alpha subunit

Organism: Homo sapiens
Type: enzyme
EC: 6.1.1.20
Location: Cytoplasm
General function: Involved in nucleotide binding
Domains: tRNA-synt_2d (PF01409)

## Reactions
Adenosine triphosphate + Phenylalanine + tRNA(Phe) = Adenosine monophosphate + Pyrophosphate + L-Phenylalanyl-tRNA(Phe) (experimental data; R03660)

## Pathways
Aminoacyl-tRNA biosynthesis (map00970); Phenylalanine and Tyrosine Metabolism (SMP00008); Phenylketonuria (SMP00206); Tyrosinemia Type 2 (or Richner-Hanhart syndrome) (SMP00369); Tyrosinemia Type 3 (TYRO3) (SMP00370)

## Associated metabolites
L-Phenylalanine (PMID 17139284, 17016423, 16969782, 16338408); Adenosine triphosphate; Adenosine monophosphate; Pyrophosphate

## Gene Ontology
Biological process: tRNA aminoacylation for protein translation; phenylalanyl-tRNA aminoacylation
Cellular component: cytosol
Component: cell part; intracellular part; cytoplasm
Function: binding; nucleotide binding; catalytic activity; nucleoside binding; purine nucleoside binding; adenyl nucleotide binding; adenyl ribonucleotide binding; atp binding; ligase activity; nucleic acid binding; rna binding; trna binding; phenylalanine-trna ligase activity; ligase activity, forming carbon-oxygen bonds; ligase activity, forming aminoacyl-trna and related compounds; aminoacyl-trna ligase activity
Molecular function: ATP binding; tRNA binding; phenylalanine-tRNA ligase activity
Process: metabolic process; biosynthetic process; macromolecule metabolic process; cellular macromolecule metabolic process; phenylalanyl-trna aminoacylation; rna metabolic process; ncrna metabolic process; trna metabolic process; trna aminoacylation; trna aminoacylation for protein translation; macromolecule biosynthetic process; cellular macromolecule biosynthetic process; translation

## References
PMID 15489334, PMID 19608861, PMID 18691976, PMID 19413330, PMID 12665801, PMID 15057824, PMID 9177188, PMID 10049785